# hsa-miR-3978

Organism: Homo sapiens
Source: miRTarBase
Content: experimentally tested microRNA to target interactions; genes are those of the organism named

Repressed targets with strong evidence (1):
- LGMN (legumain): Immunohistochemistry, Luciferase reporter assay, qRT-PCR, Western blot; PMID 27793040

Weak evidence from HITS-CLIP, PMID 19536157 (3):
- POU6F2 (POU class 6 homeobox 2)
- PRKX (protein kinase cAMP-dependent X-linked catalytic subunit)
- SAMD15 (sterile alpha motif domain containing 15)

Weak evidence from HITS-CLIP, PMID 21572407 (1):
MTF1

Weak evidence from HITS-CLIP, PMID 23313552 (3):
- SSR2 (signal sequence receptor subunit 2)
- BCAR1 (BCAR1 scaffold protein, Cas family member)
- MKI67 (marker of proliferation Ki-67)

Weak evidence from HITS-CLIP, PMID 23824327 (14):
ABCC9, AGPS, BUD23, CFAP418, DYNLL2, HAPLN1, HLA-DRB1, LYRM7, MAP3K2, MTHFR, MYOCD, SLC8A1, STRBP, ZNF705A

Weak evidence from HITS-CLIP, PMID 24906430 (1):
FAM241A

Weak evidence from HITS-CLIP, PMID 27418678 (3):
- AAK1 (AP2 associated kinase 1)
- ANO8 (anoctamin 8)
- MAP3K13 (mitogen-activated protein kinase kinase kinase 13)

Weak evidence from PAR-CLIP, PMID 20371350 (9):
- BCL2L12 (BCL2 like 12)
- HNRNPA3 (heterogeneous nuclear ribonucleoprotein A3)
- PLD5 (phospholipase D family member 5)
- RAB8A (RAB8A, member RAS oncogene family)
- RFX1 (regulatory factor X1)
- SLC16A1 (solute carrier family 16 member 1)
- SPTY2D1 (SPT2 chromatin protein domain containing 1)
- VAMP3 (vesicle associated membrane protein 3)
- VPS53 (VPS53 subunit of GARP complex)

Weak evidence from PAR-CLIP, PMID 21572407 (9):
- ARF1 (ARF GTPase 1)
- CREBL2 (cAMP responsive element binding protein like 2)
- H2BC5 (H2B clustered histone 5)
- PNISR (PNN interacting serine and arginine rich protein)
- RCC2 (regulator of chromosome condensation 2)
- SPCS3 (signal peptidase complex subunit 3)
- TVP23B (trans-golgi network vesicle protein 23 homolog B)
- TVP23C (trans-golgi network vesicle protein 23 homolog C)
- UBXN2B (UBX domain protein 2B)

Weak evidence from PAR-CLIP, PMID 22012620 (7):
CECR2, COG5, GPR137C, KMT5A, MAD2L1, TGFBR2, UNKL

Weak evidence from PAR-CLIP, PMID 22100165 (9):
- ATXN7 (ataxin 7)
- CD274 (CD274 molecule)
- DENND4C (DENN domain containing 4C)
- HAX1 (HCLS1 associated protein X-1)
- IL17RA (interleukin 17 receptor A)
- MLLT11 (MLLT11 transcription factor 7 cofactor)
- OR2C3 (olfactory receptor family 2 subfamily C member 3)
- RRP8 (ribosomal RNA processing 8)
- ZNF623 (zinc finger protein 623)

Weak evidence from PAR-CLIP, PMID 22291592 (1):
- PIK3C3 (phosphatidylinositol 3-kinase catalytic subunit type 3)

Weak evidence from PAR-CLIP, PMID 23446348 (13):
- BRI3BP (BRI3 binding protein)
- CPEB3 (cytoplasmic polyadenylation element binding protein 3)
- CBX6 (chromobox 6)
- SLC7A1 (solute carrier family 7 member 1)
- ZNF354B (zinc finger protein 354B)
- RAP1B (RAP1B, member of RAS oncogene family)
- PGBD4 (piggyBac transposable element derived 4)
- PDPK1 (3-phosphoinositide dependent protein kinase 1)
- HMGN2 (high mobility group nucleosomal binding domain 2)
- BZW1 (basic leucine zipper and W2 domains 1)
- STEAP3 (STEAP3 metalloreductase)
- DCK (deoxycytidine kinase)
- PSAT1 (phosphoserine aminotransferase 1)

Weak evidence from PAR-CLIP, PMID 23592263 (27):
- ADM (adrenomedullin)
- AK2 (adenylate kinase 2)
- B4GALT7 (beta-1,4-galactosyltransferase 7)
- BCAN (brevican)
- CALM3 (calmodulin 3)
- CALU (calumenin)
- CTNND1 (catenin delta 1)
- DCAF8 (DDB1 and CUL4 associated factor 8)
- EIF1AX (eukaryotic translation initiation factor 1A X-linked)
- FHIP2A (FHF complex subunit HOOK interacting protein 2A)
- FOXN2 (forkhead box N2)
- GNAS (GNAS complex locus)
- JOSD1 (Josephin domain containing 1)
- KIAA0513 (KIAA0513)
- NASP (nuclear autoantigenic sperm protein)
- NGFR (nerve growth factor receptor)
- PLEC (plectin)
- PSMA7 (proteasome 20S subunit alpha 7)
- PURB (purine rich element binding protein B)
- RBM38 (RNA binding motif protein 38)
- STC2 (stanniocalcin 2)
- SUCO (SUN domain containing ossification factor)
- SYNCRIP (synaptotagmin binding cytoplasmic RNA interacting protein)
- TMEM170A (transmembrane protein 170A)
- TSC22D3 (TSC22 domain family member 3)
- TUBB2A (tubulin beta 2A class IIa)
- UST (uronyl 2-sulfotransferase)

Weak evidence from PAR-CLIP, PMID 24398324 (4):
- LITAF (lipopolysaccharide induced TNF factor)
- OVOL1 (ovo like transcriptional repressor 1)
- PLEKHF2 (pleckstrin homology and FYVE domain containing 2)
- SQSTM1 (sequestosome 1)

Weak evidence from PAR-CLIP, PMID 26701625 (10):
COL1A1 ATXN3 HMGA2 NSUN4 CBX8 FBRS ZSWIM4 FOXK1 EGR3 STMP1

Weak evidence from PAR-CLIP, PMID 27292025 (1):
- KPNA4 (karyopherin subunit alpha 4)
